TLR8
Class: catalytic receptor
Family: Toll-like receptor family
Genes: human TLR8; mouse Tlr8; rat Tlr8

Ligands:
1. 3M-002 (agonist, selective; pEC50 5.9; human; PMID 22924757)
2. compound 12p [Larson et al., 2017] (agonist, selective; pEC50 5.3; human; PMID 29152046)
3. motolimod (agonist; pEC50 7.0; human; PMID 22128302)
4. resiquimod (agonist, non-selective; pEC50 5.2; human; PMID 11812998, 12032557, 29152046)
5. selgantolimod (agonist; pEC50 6.7; human; PMID 32407112)
6. compound 15 [PMID: 35450354] (antagonist; pIC50 8.7; human; PMID 35450354)
7. compound 41 [PMID: 42484069] (antagonist; pIC50 8.2; human; PMID 42484069)
8. CU-CPT8m (inhibitor, inhibition, selective; pKd 6.7; human; PMID 29155428)
9. CU-CPT8m (inhibitor, inhibition, selective; pIC50 7.2; human; PMID 29155428)